phosphatidylglycerol biosynthesis I (plastidic)

Organism: Arabidopsis thaliana
Source: AraCyc 15.0

Identifier: PWY4FS-7
Pathway class: Phosphatidylglycerol Biosynthesis
Sub-pathways: CDP-diacylglycerol biosynthesis II
Evidence: experimental
References: PMID 16774646

Summary:
This pathway occurs in the plastid. Plastid envelop and thylakoid membranes are predominated by glycolipids. Phosphatidylglycerol is the the only phospholipid found in chloroplast thylakoids, and is critical for the structural and functional integrity of the thylakoid membranes.

In this pathway, phosphatidylglycerol is assembled de novo from the newly synthesized fatty acids (acyl-ACPs) within the plastid. It is also referred as the prokaryotic pathway. In Arabidopsis, this pathway accounts for about 85% of phosphatidylglycerol in the plastid.

Steps:
[CDP-diacylglycerol biosynthesis II]
1. glycerone phosphate + NAD(P)H + H+ => sn-glycerol 3-phosphate + NAD(P)+ (EC 1.1.1.94; GLYC3PDEHYDROGBIOSYN-RXN)
   enzyme: glycerol-3-phosphate dehydrogenase (NAD(P)+), encoded by GPDHp (AT5G40610.1); located in chloroplast; evidence: experimental
2. an acyl-[acyl-carrier protein] + sn-glycerol 3-phosphate => a 1-acyl-sn-glycerol 3-phosphate + a soluble [acyl-carrier protein] (EC 2.3.1.15; RXN-10462)
   enzyme: glycerol-3-phosphate O-acyltransferase, encoded by ATS1 (AT1G32200.1); located in chloroplast stroma
3. a 1-acyl-sn-glycerol 3-phosphate + an acyl-[acyl-carrier protein] => a soluble [acyl-carrier protein] + a 1,2-diacyl-sn-glycerol 3-phosphate (EC 2.3.1.51; 1-ACYLGLYCEROL-3-P-ACYLTRANSFER-RXN)
   enzyme: lysophosphatidate acyltransferase, encoded by ATS2 (AT4G30580.1); evidence: experimental, PMID 16774646. Note: In vitro assay of recombinant ATS2 indicated that it is a lysophosphatidate acyltransferase. The recombinant protein did not have glycerol-3-P acyltransferase activity.
4. CTP + a 1,2-diacyl-sn-glycerol 3-phosphate + H+ => a CDP-diacylglycerol + diphosphate (EC 2.7.7.41; CDPDIGLYSYN-RXN)
   enzyme: CDP-diacylglycerol synthase, encoded by CDS1 (AT1G62430.1); evidence: experimental, PMID 9085581
   enzyme: phosphatidate cytidylyltransferase, encoded by CDS3 (AT4G26770.1), CDS2 (AT4G22340.3); evidence: computational, experimental, PMID 20442275
   enzyme: phosphatidate cytidylyltransferase, encoded by CDS4 (AT2G45150.1), CDS5 (AT3G60620.1); located in plastid membrane, plastid; evidence: computational, experimental, PMID 20442275
   enzyme: phosphatidate cytidylyltransferase, encoded by AT3G47630.2; evidence: computational
5. a CDP-diacylglycerol + sn-glycerol 3-phosphate => CMP + 1-(3-sn-phosphatidyl)-sn-glycerol 3-phosphate + H+ (EC 2.7.8.5; PHOSPHAGLYPSYN-RXN)
   enzyme: phosphatidylglycerolphosphate synthase, encoded by pgps2 (AT3G55030.1); cofactors: Mn2+; activated by Triton X-100; inhibited by Ca2+; Km sn-glycerol 3-phosphate 62 µM, a CDP-diacylglycerol 17 µM; evidence: experimental, PMID 11741606
   enzyme: CDP-diacylglycerol glycerol-3-phosphate 3-phosphatidyltransferase, encoded by pgps1 (AT2G39290.1); activated by Triton X-100; inhibited by Ca2+; located in chloroplast, mitochondrion; evidence: experimental, PMID 11741606
6. 1-(3-sn-phosphatidyl)-sn-glycerol 3-phosphate + H2O => an L-1-phosphatidyl-sn-glycerol + phosphate (EC 3.1.3.27; PGPPHOSPHA-RXN)
   enzyme: phosphatidylglycerophosphatase, encoded by AT2G35680.1, AT5G56610.1, AT3G58830.2; evidence: computational

Genes (14): GPDHp, ATS1, ATS2, CDS1, AT4G26770, CDS4, CDS5, AT3G47630, CDS2, PGPS2, PGP1, AT2G35680, AT5G56610, AT3G58830
